Organism: Homo sapiens
Type: enzyme
EC: 3.2.1.18
Location: Cytoplasm
General function: Involved in exo-alpha-sialidase activity
Specific function: Hydrolyzes sialylated compounds.

Reactions
Galactosylceramide + N-Acetylneuraminic acid = GM4 + Water (experimental data; R04018)

Associated metabolites
N-Acetylneuraminic acid; Water; Ganglioside GM3 (d18:1/12:0); Ganglioside GM3 (d18:1/9Z-18:1); Ganglioside GM3 (d18:1/16:0); Ganglioside GM3 (d18:1/18:0); Ganglioside GM3 (d18:1/20:0); Ganglioside GM3 (d18:1/22:0); Ganglioside GM3 (d18:1/24:1(15Z)); Ganglioside GM3 (d18:1/26:1(17Z))); Ganglioside GM3 (d18:1/26:0); Ganglioside GM3 (d18:1/24:0); Ganglioside GM3 (d18:1/25:0); Ganglioside GM1 (18:1/12:0); Ganglioside GM1 (18:1/9Z-18:1); Ganglioside GM1 (18:1/16:0); Ganglioside GM1 (18:1/18:0); Ganglioside GM1 (18:1/20:0); Ganglioside GM1 (18:1/22:0); Ganglioside GM1 (d18:1/24:1(15Z)); Ganglioside GM1 (d18:1/26:1(17Z))); Ganglioside GM1 (d18:1/26:0); Ganglioside GM1 (d18:1/24:0); Ganglioside GM1 (d18:1/25:0); LacCer(d18:1/12:0); LacCer(d18:1/24:1(15Z)); LacCer(d18:1/26:1(17Z)); LacCer(d18:1/26:0); LacCer(d18:1/25:0); Ganglioside GA2 (d18:1/12:0); Ganglioside GA2 (d18:1/9Z-18:1); Ganglioside GA2 (d18:1/16:0); Ganglioside GA2 (d18:1/18:0); Ganglioside GA2 (d18:1/20:0); Ganglioside GA2 (d18:1/22:0); Ganglioside GA2 (d18:1/24:1(15Z)); Ganglioside GA2 (d18:1/26:1(17Z)); Ganglioside GA2 (d18:1/26:0); Ganglioside GA2 (d18:1/24:0); Ganglioside GA2 (d18:1/25:0); Ganglioside GM2 (d18:1/12:0); Ganglioside GM2 (d18:1/9Z-18:1); Ganglioside GM2 (d18:1/16:0); Ganglioside GM2 (d18:1/18:0); Ganglioside GM2 (d18:1/22:0); Ganglioside GM2 (d18:1/24:1(15Z)); Ganglioside GM2 (d18:1/26:1(17Z)); Ganglioside GM2 (d18:1/26:0); Ganglioside GM2 (d18:1/24:0); Ganglioside GM2 (d18:1/25:0); LacCer(d18:1/16:0); Galactosylceramide (d18:1/16:0); Galactosylceramide (d18:1/18:0); Galactosylceramide (d18:1/20:0); Galactosylceramide (d18:1/22:0); Galactosylceramide (d18:1/24:1(15Z)); Galactosylceramide (d18:1/26:1(17Z)); Galactosylceramide (d18:1/18:1(9Z)); Oseltamivir (PMID 20222714); Zanamivir (PMID 20222714); Ganglioside GM2; Ganglioside GM3

Pathways
Other glycan degradation (map00511); sphingolipid metabolism

Gene Ontology
Biological process: glycosphingolipid metabolic process; response to ethanol; phospholipid metabolic process; positive regulation of myoblast differentiation; positive regulation of myotube differentiation; small molecule metabolic process
Cellular component: cytosol
Molecular function: exo-alpha-(2->3)-sialidase activity; exo-alpha-(2->6)-sialidase activity; exo-alpha-(2->8)-sialidase activity; catalytic activity

References
PMID 15815621, PMID 15489334, PMID 10191093, PMID 15501818, PMID 17426694

Protein: Sialidase-2 (gene NEU2, UniProt Q9Y3R4, HMDBP00317); also called Cytosolic sialidase, N-acetyl-alpha-neuraminidase 2